Source: MetaCyc pathway diagram

Processes:
1. guanine37 in tRNAPhe + SAM => an N1-methylguanine37 in tRNAPhe + SAH + H+
   catalysed by: PAB2272; PAB0505; YHR070W
2. SAM + an N1-methylguanine37 in tRNAPhe + pyruvate => H2O + 4-demethylwyosine37 in tRNAPhe + 5'-deoxyadenosine + met + CO2
   catalysed by: YPL207W; PH1705
3. 4-demethylwyosine37 in tRNAPhe + SAM => isowyosine37 in tRNAPhe + H+ + SAH
   catalysed by: PAB2272
4. SAM + isowyosine37 in tRNAPhe => SAH + H+ + 7-methylwyosine37 in tRNAPhe
   catalysed by: PAB0615; PAB2159

This is the pathway methylwyosine biosynthesis

Identifier: PWY-7285
